SCH 23390
organism not stated, Comparative Toxicogenomics Database, MeSH C534628

SCH 23390 affects the activity of protein:
- DRD1 (PMID 7845605)

SCH 23390 binds to protein:
- DRD1 (PMID 17161392)

SCH 23390 results in decreased activity of protein:
- DRD1 (PMID 17136323)

SCH 23390 results in decreased susceptibility to protein:
- NTS (PMID 12064480)

Interactions in context:
- SCH 23390 binds to and results in decreased activity of DRD1 protein (PMID 10098858, 10379793, 10435411)
- SCH 23390 binds to and results in increased activity of DRD1 protein (PMID 8808155)
- SCH 23390 binds to and results in decreased activity of DRD2 protein (PMID 9264077)
- SCH 23390 binds to and results in increased activity of HTR2C protein (PMID 19733155)
- [SCH 23390 co-treated with Raclopride] inhibits the reaction [NTS protein results in increased phosphorylation of PPP1R1B protein] (PMID 12064480)
- SCH 23390 inhibits the reaction [NTS protein results in increased phosphorylation of PPP1R1B protein] (PMID 12064480)
